Pathway figure: Synthesis of NSO-MENK
Paper: PMC3511865
